Cox5b (MGI:MGI:88475)
GO-CAM causal activity model. Organism: Mus musculus.

Other statements:
- Cox5b (located in mitochondrial inner membrane) [PMID 12865426]
- Cox5b (located in mitochondrion (part of brain)) [PMID 14651853]
- Cox5b (located in mitochondrion (part of heart)) [PMID 14651853]
- Cox5b (located in mitochondrion (part of liver)) [PMID 14651853]
- Cox5b (located in mitochondrion (part of metanephros)) [PMID 14651853]
- Cox5b (located in mitochondrion) [PMID 16103131]